Candidate Homo sapiens genes, from OCR of the figure and alias matching: KLHL27, ID2, COQ7

Caption: Effect of itraconazole (24-h treatment; final concentration, 10 μM) on expression of C. albicans genes involved in the ergosterol biosynthetic pathway; responsive genes are shown in bold; fold changes are shown in parentheses. ∗, not present on DNA chip. CoA, coenzyme A; HMG, 3-hydroxy-3-methylglutaryl.
Paper: Genomic Profiling of the Response of Candida albicans to Itraconazole Treatment Using a DNA Microarray. Marianne D. De Backer, et al. Antimicrob Agents Chemother. 2001 Jun;45(6):1660-1670. PMC90529, F7
Pathway figure: Genomic Profiling of the Response of Candida albicans to Itraconazole Treatment Using a DNA Microarray
